MNXR120553: 4'-methylcyclopenin dioxygenase

Reaction: 2-oxoglutarate + (-)-4'-methoxycyclopeptine + O2 = CO2 + (Z)-4'-methoxydehydrocyclopeptine + succinate + H2O
Mass and charge balanced.
Compounds:
- 2-oxoglutarate (MNXM1368744; chebi:16810), C5H4O5, charge -2, SMILES O=C([O-])CCC(=O)C(=O)[O-]
- (-)-4'-methoxycyclopeptine (MNXM164275; chebi:193537), C18H18N2O3, charge 0, SMILES COC1=CC=C(C[C@H]2C(=O)NC3=C(C=CC=C3)C(=O)N2C)C=C1
- O2 (MNXM735438; chebi:15379), O2, charge 0, SMILES O=O
- CO2 (MNXM13; chebi:16526), CO2, charge 0, SMILES O=C=O
- (Z)-4'-methoxydehydrocyclopeptine (MNXM164276; chebi:193538), C18H16N2O3, charge 0, SMILES COC1=CC=C(/C=C2/C(=O)NC3=C(C=CC=C3)C(=O)N2C)C=C1
- succinate (MNXM25; chebi:30031), C4H4O4, charge -2, SMILES O=C([O-])CCC(=O)[O-]
- H2O (WATER; mnx:WATER), H2O, charge 0, SMILES [H]O[H]
EC numbers: 1.14.11.81 ((-)-cyclopenine synthase)

The same reaction in each source database:
- MetaCyc RXN-16980 (4'-methylcyclopenin dioxygenase): 4'-methoxycyclopeptine + 2-oxoglutarate + dioxygen => 4'-methoxydehydrocyclopeptine + succinate + CO2 + H2O
- Rhea 74471: (-)-4'-methoxycyclopeptine + 2-oxoglutarate + O2 = (Z)-4'-methoxydehydrocyclopeptine + succinate + CO2 + H2O
- ModelSEED rxn41940 (4'-methylcyclopenin dioxygenase): O2 + 2-Oxoglutarate + 4'-methoxycyclopeptin = H2O + CO2 + Succinate + 4'-methoxydehydrocyclopeptin
